# caffeine dehydrogenase subunit alpha
KEGG ortholog K21673
Symbol: cdhA
EC: 1.17.5.2

[Reactions catalysed]
* Caffeine + Ubiquinone + H2O <=> 1,3,7-Trimethyluric acid + Ubiquinol (R07980)

[Pathways]
* Caffeine metabolism (map00232)
* Microbial metabolism in diverse environments (map01120)

[Functional classification]
* Enzymes > 1. Oxidoreductases > 1.17  Acting on CH or CH2 groups > 1.17.5  With a quinone or similar compound as acceptor > 1.17.5.2  caffeine dehydrogenase

[Cross-references]
* COG: COG1529

[References]
* Yu CL et al. A novel caffeine dehydrogenase in Pseudomonas sp. strain CBB1 oxidizes caffeine to trimethyluric acid. J Bacteriol 190:772-6 (2008) doi:10.1128/JB.01390-07
